very long chain fatty acid biosynthesis I (MetaCyc pathway; reactions matched in BKMS-react)

- very-long-chain (3R)-3-hydroxyacyl-CoA dehydratase (EC 4.2.1.134) [Homo sapiens HACD1, HACD2, HACD3, HACD4; Mus musculus Hacd1, Hacd2, Hacd3, Hacd4; Saccharomyces cerevisiae S288C PHS1; Arabidopsis thaliana PAS2]: Very-long-chain (3R)-3-hydroxyacyl-CoA <=> Very-long-chain trans-2,3-dehydroacyl-CoA + H2O
   note: natural substrates, generic
   ids: MetaCyc RXN-11750; BRENDA BR50205
- very-long-chain 3-oxoacyl-CoA reductase (EC 1.1.1.330) [Homo sapiens HSD17B12; Mus musculus Hsd17b12; Saccharomyces cerevisiae S288C IFA38; Arabidopsis thaliana KCR1]: very-long-chain (3R)-3-hydroxyacyl-CoA + NADP+ = very-long-chain oxoacyl-CoA + NADPH + H+
   note: natural substrates, generic
   ids: MetaCyc RXN-7698
- very-long-chain 3-oxoacyl-CoA synthase (EC 2.3.1.199) [Homo sapiens ELOVL1, ELOVL2, ELOVL3, ELOVL4, ELOVL5, ELOVL6, ELOVL7; Mus musculus Elovl1, Elovl2, Elovl3, Elovl4, Elovl5, Elovl6, Elovl7; Saccharomyces cerevisiae S288C ELO1, ELO2, ELO3; Arabidopsis thaliana FDH, KCS11, KCS12, HIC, KCS14, KCS15, KCS16, KCS17, FAE1, KCS19, KCS1, KCS20]: malonyl-CoA + very-long-chain 2,3,4-saturated fatty acyl CoA = very-long-chain oxoacyl-CoA + CO2 + coenzyme A
   note: natural substrates, generic
   ids: MetaCyc RXN-7697
- very-long-chain enoyl-CoA reductase (EC 1.3.1.93) [Homo sapiens TECR; Mus musculus Tecr; Saccharomyces cerevisiae S288C TSC13; Arabidopsis thaliana ECR]: very-long-chain 2,3,4-saturated fatty acyl CoA + NADP+ = very-long-chain (2E)-2-enoyl-CoA + NADPH + H+
   note: natural substrates, generic
   ids: MetaCyc RXN-7711
Gene names in square brackets are Swiss-Prot proteins with that EC number.